MAP2K5-PRKCI-SQSTM1 complex

Organism: Homo sapiens

Subunits
Dual specificity mitogen-activated protein kinase kinase 5 (MAP2K5, UniProt Q13163), EC 2.7.12.2. Acts as a scaffold for the formation of a ternary MAP3K2/MAP3K3-MAP3K5-MAPK7 signaling complex. Activation of this pathway appear to play a critical role in protecting cells from stress-induced apopotosis, neuronal survival and cardiac development and angiogenesis
Protein kinase C iota type (PRKCI, UniProt P41743), EC 2.7.11.13. Calcium-independent, phospholipid-dependent, serine- and threonine-specific kinase. May play a role in the secretory response to nutrients. Involved in cell polarization processes and the formation of epithelial tight junctions. Implicated in the activation of several signaling pathways including Ras, c-Src and NF-kappa-B pathways. Functions in both pro- and anti-apoptotic pathways. Functions in the RAC1/ERK signaling required for transformed growth. Plays a role in microtubule dynamics through interaction with RAB2A and GAPDH and recruitment to vesicular tubular clusters (VTCs)
Sequestosome-1 (SQSTM1, UniProt Q13501). Autophagy receptor that interacts directly with both the cargo to become degraded and an autophagy modifier of the MAP1 LC3 family. Required both for the formation and autophagic degradation of polyubiquitin-containing bodies, called ALIS (aggresome-like induced structures) and links ALIS to the autophagic machinery. Involved in midbody ring degradation. May regulate the activation of NFKB1 by TNF-alpha, nerve growth factor (NGF) and interleukin-1. May play a role in titin/TTN downstream signaling in muscle cells. May regulate signaling cascades through ubiquitination. Adapter that mediates the interaction between TRAF6 and CYLD (By similarity). May be involved in cell differentiation, apoptosis, immune response and regulation of K(+) channels.